AMP biosynthesis via de novo pathway in Staphylococcus haemolyticus (strain JCSC1435)

Class: Purine metabolism

Sub-pathway: AMP from IMP
Step 1 of 2: Adenylosuccinate synthetase, gene purA (SH0016), UniProt Q4LAK0, EC 6.3.4.4
  IMP + L-aspartate + GTP = N(6)-(1,2-dicarboxyethyl)-AMP + GDP + phosphate + 2 H(+) [RHEA:15753]
  Cofactors: Mg(2+)
  Location: Cytoplasm
  Function: Plays an important role in the de novo pathway of purine nucleotide biosynthesis. Catalyzes the first committed step in the biosynthesis of AMP from IMP.
  Evidence for the pathway: by sequence model
Step 2 of 2: Adenylosuccinate lyase, gene purB (SH1043), UniProt Q4L7M3, EC 4.3.2.2
  N(6)-(1,2-dicarboxyethyl)-AMP => fumarate + AMP [RHEA:16853]
  (2S)-2-[5-amino-1-(5-phospho-beta-D-ribosyl)imidazole-4-carboxamido]succinate => 5-amino-1-(5-phospho-beta-D-ribosyl)imidazole-4-carboxamide + fumarate [RHEA:23920]
  Function: Catalyzes two reactions in de novo purine nucleotide biosynthesis. Catalyzes the breakdown of 5-aminoimidazole- (N-succinylocarboxamide) ribotide (SAICAR or 2-[5-amino-1-(5-phospho-beta-D-ribosyl)imidazole-4-carboxamido]succinate) to 5-aminoimidazole-4-carboxamide ribotide (AICAR or 5-amino-1-(5-phospho-beta-D-ribosyl)imidazole-4-carboxamide) and fumarate, and of adenylosuccinate (ADS or N(6)-(1,2-dicarboxyethyl)-AMP) to adenosine monophosphate (AMP) and fumarate.
